Riboflavin biosynthesis in Staphylococcus aureus (strain N315)

Class: Cofactor biosynthesis

Sub-pathway: 2-hydroxy-3-oxobutyl phosphate from D-ribulose 5-phosphate
Step 1 of 1: Riboflavin biosynthesis protein RibBA, gene ribBA (SA1587), UniProt Q7A511, EC 4.1.99.12, 3.5.4.25
  D-ribulose 5-phosphate = (2S)-2-hydroxy-3-oxobutyl phosphate + formate + H(+) [RHEA:18457]
  GTP + 4 H2O = 2,5-diamino-6-hydroxy-4-(5-phosphoribosylamino)-pyrimidine + formate + 2 phosphate + 3 H(+) [RHEA:23704]
  Cofactors: Mg(2+), Mn(2+), Zn(2+)
  Function: Catalyzes the conversion of D-ribulose 5-phosphate to formate and 3,4-dihydroxy-2-butanone 4-phosphate.
  Function: Catalyzes the conversion of GTP to 2,5-diamino-6-ribosylamino-4(3H)-pyrimidinone 5'-phosphate (DARP), formate and pyrophosphate.
  Evidence for the pathway: by sequence model

Sub-pathway: 5-amino-6-(D-ribitylamino)uracil from GTP
Step 1 of 4: Riboflavin biosynthesis protein RibBA, gene ribBA (SA1587), UniProt Q7A511, EC 4.1.99.12, 3.5.4.25
  D-ribulose 5-phosphate = (2S)-2-hydroxy-3-oxobutyl phosphate + formate + H(+) [RHEA:18457]
  GTP + 4 H2O = 2,5-diamino-6-hydroxy-4-(5-phosphoribosylamino)-pyrimidine + formate + 2 phosphate + 3 H(+) [RHEA:23704]
  Cofactors: Mg(2+), Mn(2+), Zn(2+)
  Evidence for the pathway: by sequence model

Sub-pathway: riboflavin from 2-hydroxy-3-oxobutyl phosphate and 5-amino-6-(D-ribitylamino)uracil
Step 1 of 2: 6,7-dimethyl-8-ribityllumazine synthase, gene ribH (SA1586), UniProt P99141, EC 2.5.1.78
  (2S)-2-hydroxy-3-oxobutyl phosphate + 5-amino-6-(D-ribitylamino)uracil = 6,7-dimethyl-8-(1-D-ribityl)lumazine + phosphate + 2 H2O + H(+) [RHEA:26152]
  Evidence for the pathway: by sequence model
